plasmalogen degradation

Organisms with evidence: Homo sapiens
Source: MetaCyc
The source copy stores no step order; order and directions below are inferred from shared metabolites.

Steps:
1. a plasmenylcholine + H2O => a fatty acid + a 1-(1-alkenyl)-sn-glycero-3-phosphocholine + H+ (EC 3.1.1.4; RXN-17736)
   enzyme: phosphatidylcholine 2-acylhydrolase, gene not recorded (protein calcium-independent cytosolic phospholipase A2)
2. a 1-(1-alkenyl)-sn-glycero-3-phosphocholine + H2O => a 1-alk-1-enyl-sn-glycerol + phosphocholine + H+ (EC 3.1.4.3; RXN-17737)
   enzyme: 1-(1-alkenyl)-sn-glycero-3-phosphocholine phosphohydrolase, gene not recorded (protein phosphatidylcholine-specific phospholipase C)
3. a plasmenylethanolamine + H2O => a fatty acid + a 1-O-(alk-1-enyl)-sn-glycero-3-phosphoethanolamine + H+ (EC 3.1.1.4; RXN-17735)
   enzyme: plasmenylethanolamine 2-acylhydrolase, gene not recorded (protein calcium-independent cytosolic phospholipase A2)
4. a 1-O-(alk-1-enyl)-sn-glycero-3-phosphoethanolamine + H2O => a 1-alk-1-enyl-sn-glycerol + O-phosphoethanolamine + H+ (EC 3.1.4.3; RXN-17738)
   enzyme: 1-O-(alk-1-enyl)-sn-glycero-3-phosphoethanolamine phosphohydrolase, gene not recorded (protein phosphatidylcholine-specific phospholipase C)
5. H2O + a 1-O-(alk-1-enyl)-sn-glycero-3-phosphoethanolamine => sn-glycero-3-phosphoethanolamine + a fatty aldehyde (EC 3.3.2.2; 3.3.2.5-RXN)
   enzyme: alkenylglycerophosphoethanolamine hydrolase [Homo sapiens], encoded by TMEM86B (Q8N661)
   follows step 3
6. a 1-(1-alkenyl)-sn-glycero-3-phosphocholine + H2O => sn-glycero-3-phosphocholine + a fatty aldehyde (EC 3.3.2.2; 3.3.2.2-RXN)
   enzyme: alkenylglycerophosphocholine hydrolase [Homo sapiens], encoded by TMEM86B (Q8N661)
   follows step 1
7. a 1-O-(alk-1-enyl)-sn-glycero-3-phosphoethanolamine + H2O => a 1-O-(alk-1-enyl)-sn-3-phosphoglycerol + ethanolamine + H+ (EC 3.1.4.39; RXN-17740)
   enzyme: alkenylglycerophosphoethanolamine phosphodiesterase [Homo sapiens], encoded by ENPP2 (Q13822); located in plasma membrane (sensu Animalia)
   follows step 3
8. a 1-(1-alkenyl)-sn-glycero-3-phosphocholine + H2O => a 1-O-(alk-1-enyl)-sn-3-phosphoglycerol + choline + H+ (EC 3.1.4.39; RXN-17741)
   enzyme: alkenylglycerophosphocholine phosphodiesterase [Homo sapiens], encoded by ENPP2 (Q13822); located in plasma membrane (sensu Animalia)
   follows step 1

Genes (2): TMEM86B, ENPP2

Identifier: PWY-7783
Pathway class: Fatty Acid and Lipid Degradation
Expected taxonomic range: Metazoa
